Organism: Staphylococcus aureus (strain Mu50 / ATCC 700699)

Sub-pathway: IMP from hypoxanthine
Step 1 of 1: Hypoxanthine-guanine phosphoribosyltransferase, gene hpt (SAV0510), UniProt P65827, EC 2.4.2.8
  hypoxanthine + 5-phospho-alpha-D-ribose 1-diphosphate => IMP + diphosphate [RHEA:17973]
  guanine + 5-phospho-alpha-D-ribose 1-diphosphate => GMP + diphosphate [RHEA:25424]
  Cofactors: Mg(2+)
  Location: Cytoplasm
  Function: Purine salvage pathway enzyme that catalyzes the transfer of the ribosyl-5-phosphate group from 5-phospho-alpha-D-ribose 1-diphosphate (PRPP) to the N9 position of the 6-oxopurines hypoxanthine and guanine to form the corresponding ribonucleotides IMP (inosine 5'-monophosphate) and GMP (guanosine 5'-monophosphate), with the release of PPi.
  Evidence for the pathway: by similarity

Pathway: IMP biosynthesis via salvage pathway (purine metabolism) in Staphylococcus aureus (strain Mu50 / ATCC 700699).
